Curated model of A. baumannii ATCC 19606 (BioModels MODEL2406250008): Purine metabolism; rn01120 Microbial metabolism in diverse environments
Organism: Acinetobacter baumannii ATCC 19606 = CIP 70.34 = JCM 6841
1 reaction and 1 gene.

1. allantoin racemase, EC 5.1.99.3
   (S)-Allantoin ⇌ (R)(-)-Allantoin  (cytoplasm)
   Genes: PROKKA_03231